4-(3-Methylbut-2-enyl)-L-tryptophan
KEGG compound C04290
Also called: 4-Dimethylallyl-L-tryptophan; 4-Prenyl-L-tryptophan; 4-(3-Methylbut-2-en-1-yl)-L-tryptophan

[Properties]
  Formula: C16H20N2O2
  Exact mass: 272.1525
  Mol weight: 272.34

[Reactions]
  Dimethylallyl diphosphate + L-Tryptophan <=> Diphosphate + 4-(3-Methylbut-2-enyl)-L-tryptophan (R01657, EC 2.5.1.34)
  4-(3-Methylbut-2-enyl)-L-tryptophan + S-Adenosyl-L-methionine <=> 4-Dimethylallyl-L-abrine + S-Adenosyl-L-homocysteine (R10166, EC 2.1.1.261)

[Pathways]
  Indole alkaloid biosynthesis (map00901)
  Metabolic pathways (map01100)
  Biosynthesis of secondary metabolites (map01110)

[Modules]
  Chanoclavine aldehyde biosynthesis, tryptophan => chanoclavine-I aldehyde (M00963)

[Cross-references]
  PubChem: 6950
  NIKKAJI: J691.322I
